Organism: Plasmodium falciparum 3D7
Source: Malaria Parasite Metabolic Pathways (MPMP)

Proteins in the map:
- CDPK1 (EC 2.7.11.1): PF3D7_0217500 (Calcium-dependent protein kinases; CDPK1)
- CDPK5 (EC 2.7.11.1): PF3D7_1337800 (calcium-dependent protein kinase 5, CDPK5)
- coronin: PF3D7_1251200
- dynein-related AAA-type ATPase (EC 3.6.4.2): PF3D7_1434500 (dynein-related AAA-type ATPase, putative)
- GAP40: PF3D7_0515700 (glideosome-associated protein 40, putative)
- GAP45: PF3D7_1222700 (glideosome-associated protein 45)
- IMC1: PF3D7_0525800 (inner membrane complex protein 1g, putative)
- MyoA: PF3D7_1342600 (myosin A)
- nuclear polyadenylated rna-binding protein NAB2: PF3D7_0623100 (nuclear polyadenylated rna-binding protein nab2)
- PKG (EC 2.7.11.12): PF3D7_1436600 (cGMP-dependent protein kinase)
- SEA-1: PF3D7_1021800 (schizont egress antigen-1)

Pathway name: cGMP/PKG signalling in egress/invasion

Category: Cell-Cell Interactions > Invasion
